Lodoxamide ethyl (USAN)
KEGG drug D04760

[Properties]
- Formula: C15H14ClN3O6
- Exact mass: 367.0571
- Mol weight: 367.74

[Efficacy]
- Antiallergic, Antiasthmatic

[Classification]
- Anatomical Therapeutic Chemical (ATC) classification > S SENSORY ORGANS > S01 OPHTHALMOLOGICALS > S01G DECONGESTANTS AND ANTIALLERGICS > S01GX Other antiallergics > S01GX05 Lodoxamide

[Comment]
- ATC code: S01GX05
- Chemical structure group: DG01143

[Cross-references]
- CAS: 53882-13-6
- PubChem: 47206576
- LigandBox: D04760
- J-GLOBAL: J10.846D
